Type-1 angiotensin II receptor 2 (Type-1 angiotensin II receptor, AGTR1, UniProt P30556)

Organism: Homo sapiens

Function
Receptor for angiotensin II. Mediates its action by association with G proteins that activate a phosphatidylinositol- calcium second messenger system